# GDP-D-glucose phosphorylase 1 (gene GDPGP1, UniProt Q6ZNW5, HMDBP11745, locus 15q26.1)

Organism: Homo sapiens
EC: 2.7.7.78
Specific function: Specific and highly efficient GDP-D-glucose phosphorylase regulating the levels of GDP-D-glucose in cells.

## Associated metabolites
GDP-glucose; Phosphate; Glucose 1-phosphate; Guanosine diphosphate

## Gene Ontology
Biological process: glucose metabolic process
Cellular component: cytoplasm
Molecular function: guanyl-nucleotide exchange factor activity; GDP-D-glucose phosphorylase activity; nucleotidyltransferase activity; hydrolase activity; nucleotide binding